Reaction: H(+) (MNXM1) + ethanolamine (MNXM218) + 1,2-dihexadecanoyl-sn-glycero-3-phosphate (MNXM731668) = 1,2-dihexadecanoyl-sn-glycero-3-phosphoethanolamine (MNXM32178) + H2O (WATER)
Mass and charge balanced.
Compounds:
- H(+) (MNXM1; mnx:PROTON), H, charge 1, SMILES [H+]
- ethanolamine (MNXM218; chebi:57603), C2H8NO, charge 1, SMILES [NH3+]CCO
- 1,2-dihexadecanoyl-sn-glycero-3-phosphate (MNXM731668; chebi:72859), C35H67O8P, charge -2, SMILES CCCCCCCCCCCCCCCC(=O)OC[C@H](COP(=O)([O-])[O-])OC(=O)CCCCCCCCCCCCCCC
- 1,2-dihexadecanoyl-sn-glycero-3-phosphoethanolamine (MNXM32178; chebi:73005), C37H74NO8P, charge 0, SMILES CCCCCCCCCCCCCCCC(=O)OC[C@H](COP(=O)([O-])OCC[NH3+])OC(=O)CCCCCCCCCCCCCCC
- H2O (WATER; mnx:WATER), H2O, charge 0, SMILES [H]O[H]

The same reaction in each source database:
- BiGG: Ethanolamine + H+ + 1,2-dihexadecanoyl-sn-glycerol 3-phosphate = H2O H2O + Phosphatidylethanolamine (dihexadecanoyl, n-C16:0)

Names: Phospholipase D (16:0/16:0) (phosphatidylethanolamine)

Source identifiers: BiGG PLDPE_PALM_PALM_c
MetaNetX MNXR162255
